# zilemaltib
Type: synthetic organic

Targets:
1. MALT1 paracaspase [MALT1] (inhibitor, inhibition; pIC50 8.0; human)
2. Rho associated coiled-coil containing protein kinase 2 [ROCK2] (inhibitor, inhibition, selective; pIC50 8.0; human; PMID 41794026)